Relations of Homo sapiens (1S)-1,23,25-trihydroxy-24-oxocalciol in Recon X, through Pathway Commons
Pathway Commons derived these pairs by rule from the database's reactions. Any PMIDs belong to those reactions, and may not test the pair.

(1S)-1,23,25-trihydroxy-24-oxocalciol is produced from (1S)-1,25-dihydroxy-24-oxocalciol [PMID 11012668].